Pathway figure: Exploring Potential Biomarkers, Ferroptosis Mechanisms, and Therapeutic Targets Associated with Cutaneous Squamous Cell Carcinoma via Integrated Transcriptomic Analysis
Paper: Exploring Potential Biomarkers, Ferroptosis Mechanisms, and Therapeutic Targets Associated with Cutaneous Squamous Cell Carcinoma via Integrated Transcriptomic Analysis. Wenxing Su, et al. J Healthc Eng. 2022;2022:3524022. PMC9553755, F6
Possible Homo sapiens genes, matched automatically to the figure's text: TP53, AURKA, TH

Caption: KEGG pathway, coexpression network, and drug‐gene interaction analysis of the hub genes. (a) The most significant pathway and related genes. The results show that these hub genes are mainly involved in the P53 signaling pathway, TP53 regulates transcription of cell cycle genes and TP53 regulates transcription of genes involved in G2 cell cycle arrest. (b) Hub genes and their coexpression genes were analyzed using GeneMANIA. (c) Drug-gene interaction diagram, the yellow circle indicates the differentially expressed gene and the blank square indicates the drug.
